Caption: pri-miRNA- primary miRNA; pol II & III- polymerase II or III; DGCR8 -DiGeorge Critical Region 8; TRBP – Transactivation response RNA binding protein; RISC- RNA-induced silencing complex.
Paper: MicroRNA: A new therapeutic strategy for cardiovascular diseases. Saheli Samanta, et al. Trends Cardiovasc Med. ;26(5):407-419. PMC4912418, F1
Pathway figure: MicroRNA: A new therapeutic strategy for cardiovascular diseases
